Cysteine Boosts Fitness Under Hypoxia-Mimicked Conditions in Ovarian Cancer by Metabolic Reprogramming
Cysteine Boosts Fitness Under Hypoxia-Mimicked Conditions in Ovarian Cancer by Metabolic Reprogramming. Sofia C. Nunes, et al. Front Cell Dev Biol. 2021;9:722412. PMC8386479, F7

Cysteine possible direct and indirect roles in ATP synthesis and in carbon metabolism reprogramming under hypoxia in ovarian cancer cells. (A) Under hypoxia, cysteine degradation could contribute directly to ATP production via not only H2S generation, but also via pyruvate and α-ketobutyrate that could further supply the TCA cycle, leading to increased ATP synthesis. Cysteine could also present an indirect role in ATP synthesis mediated by increasing GSH content under hypoxia, hence counteracting oxidative stress and thereby increasing cellular metabolism. Cystine can also be converted into cysteine persulfide (CysSSH) by CSE and CBS in the cytoplasm or by CSE, CBS and CARS2 in the mitochondria. (B) The axis cysteine-pyruvate-glucose is central in whole metabolic network of carbon. Cysteine degradation can originate pyruvate and glutamate. Pyruvate besides being a major supplier of tricarboxylic acids (TCA) cycle, it can be converted into valine, isoleucine, leucine, alanine, lactate, and acetate. Alanine can be a source of glucose through gluconeogenesis. Glycolysis produce intermediates to supply the TCA cycle (a hub for many precursors of organic compounds, such as threonine) and the pentose phosphate pathway (PPP). PPP intermediates can be converted into amino acids such as histidine and can be conjugated with glycolysis intermediates, originating tyrosine, phenylalanine and serine, which can be converted into glycine. PPP is also crucial in the nucleotide’s synthesis. Acetyl-CoA is a central organic compound in metabolism, when cysteine-derived it proves that cysteine is a valuable supplier of TCA cycle and amino acids and fatty acids syntheses. The increased concentration of these compounds under hypoxia, suggests that cysteine is pushing the metabolic flow in order to supply the main carbon metabolic pathways. The direct incorporation of cysteine into these compounds is possible, however, further studies are needed to clarify this. Based on information from www.bioinfo.org.cn.

Automatic matches of the figure's words to Homo sapiens gene names (unchecked): MPST, CBS, CARS2, CAT
Automatic matches of the figure's words to Mus musculus gene names (unchecked): H2-S, Mpst, Cbs, Cars2, Cat, hs
